Mechanism of action of HIF-1A in normoxia versus hypoxia inflammatory milieu characteristic of sepsis
Decoding Sepsis: Unraveling Key Signaling Pathways for Targeted Therapies. Lingxuan Tang, et al. Research (Wash D C). 2025 Oct 01;8(NA). PMC12484860, F4

The mechanism of action of HIF-1α in normoxia versus hypoxia inflammatory milieu characteristic of sepsis. In hypoxic environments, both the stability and activity of HIF-1α are increased, activating downstream signaling pathways that influence the regulation of inflammation, immune responses, and organ dysfunction. HIF-1α directly modulates the expression of inflammatory genes and interacts with the NF-κB signaling pathway. NF-κB, a pivotal inflammatory regulator, similarly plays a crucial role in sepsis. During the onset and progression of sepsis, the activation of NF-κB results in the excessive production of inflammatory mediators. (By Figdraw.)

Automatic matches of the figure's words to Homo sapiens gene names (unchecked): AN, HMGB1, TLR4, IRF3, IRF5, TNF
